Organism: Homo sapiens

Steps:

Step 1: Flagellin binds to TLR5
Fragments of extracelllar flagellin bind the TLR5 homodimer.
2 TLR5 [plasma membrane] + Flagellin (fliC) [extracellular region] => TLR5 homodimer:bacterial flagellin [plasma membrane]
Where:
  TLR5 homodimer:bacterial flagellin = complex of 2 TLR5, Flagellin (fliC)
PMID: 11323673, 12807870, 16439799, 15241424
Leads on, in another pathway, to: MyD88 forms a complex with the activated TLR receptor

Members (sub-pathways included) (96): AGER, ALPK1, APP, ATF1, ATF2, BTRC, CASP8, CHUK, CREB1, CUL1, DUSP3, DUSP4, DUSP6, DUSP7, ECSIT, ELK1, FBXW11, FOS, HMGB1, IKBIP, IKBKB, IKBKG, IRAK1, IRAK2, IRAK4, JUN, LRRC14, MAP2K1, MAP2K3, MAP2K4, MAP2K6, MAP2K7, MAP3K1, MAP3K7, MAP3K8, MAPK1, MAPK10, MAPK11, MAPK14, MAPK3, MAPK7, MAPK8, MAPK9, MAPKAPK2, MAPKAPK3, MEF2A, MEF2C, MYD88, N4BP1, NFKB1, NFKB2, NFKBIA, NFKBIB, NKIRAS1, NKIRAS2, NLRC5, NLRX1, NOD1, NOD2, PELI1, PELI2, PELI3, PPP2CA, PPP2CB, PPP2R1A, PPP2R1B, PPP2R5D, RELA, RIPK2, RPS27A, RPS6KA1, RPS6KA2, RPS6KA3, RPS6KA5, S100A12, S100B, SAA1, SKP1, TAB1, TAB2, TAB3, TIFA, TLR10, TLR5, TNIP2, TP53, TRAF2, TRAF6, UBA52, UBB, UBC, UBE2N, UBE2V1, USP14, USP18, VRK3
Escherichia coli K-12 genes: fliC
Severe acute respiratory syndrome coronavirus 2 genes: N

Name of the pathway: Toll Like Receptor 5 (TLR5) Cascade
Reactome R-HSA-168176; GO: toll-like receptor 5 signaling pathway (GO:0034146)

Part of: Toll-like Receptor Cascades
Sub-pathways:
- MyD88 cascade initiated on plasma membrane

TLR5 is the receptor for flagellin, the protein that forms bacterial flagella. Unlike most other Pathogen-Associated Molecular Patterns (PAMPs), flagellin does not undergo any posttranslational modifications that would distinguish it from cellular proteins. However, flagellin is extremely conserved at its amino- and carboxyl-termini, which presumably explains why it was selected as a ligand for innate immune recognition. TLR5 is expressed on epithelial cells as well as on macrophages and dendritic cells. Expression of TLR5 on intestinal epithelium is polarized such that TLR5 is expressed only on the basolateral side of the cell, as pathogenic but not commensal microbes cross the epithelial barrier. This ensures that innate immune responses are confined to pathogenic but not commensal microbes (Paul 2004; Hayashi et al. 2001; Gewirtz et al. 2001).
PMID: 11323673, 11489966